MNXR205378: reaction in the MetaNetX namespace

Reaction: (S)-carnitine [side 1] + ACar 13:0 [side 2] = (S)-carnitine [side 2] + ACar 13:0 [side 1]
Mass and charge balanced. Transport between compartments.
Compounds:
- (S)-carnitine (MNXM1105736; chebi:11060), C7H15NO3, charge 0, SMILES C[N+](C)(C)C[C@@H](O)CC(=O)[O-]
- ACar 13:0 (MNXM1377136; chebi:190643), C20H40NO4, charge 1, SMILES CCCCCCCCCCCCC(=O)OC(CC(=O)O)C[N+](C)(C)C

The same reaction in each source database:
- VMH HMR_2606: L-Carnitine [cytosol] + Tridecanoylcarnitine [mitochondrion] => L-Carnitine [mitochondrion] + Tridecanoylcarnitine [cytosol]
- VMH HMR_2789: L-Carnitine [cytosol] + Tridecanoylcarnitine [endoplasmic reticulum] => L-Carnitine [endoplasmic reticulum] + Tridecanoylcarnitine [cytosol]
